The Streptococcus pyogenes Streptolysin S (Streptolysin S) Family (TC 1.C.61)
============================================================

Transporter Classification Database family. Class 1: Channels/Pores; subclass 1.C: Pore-Forming Toxins (Proteins and Peptides).

The transport reaction catalyzed by Streptolysin S is: small molecules (in) small molecules (out).